Regulon: MOCO_RNA_motif regulon
Species: Thermus aquaticus Y51MC23
Database: RegPrecise 3
Biological process: Molybdopterin biosynthesis; Molybdenum homeostasis
Effector: Molybdenum
Regulator family: RF01055
Regulog: MOCO_RNA_motif - Deinococcus-Thermus
Regulator type: RNA regulatory element
Size: 3 genes in 1 operons
Method: comparative genomics reconstruction; positions are relative to the first gene's start codon

Regulated operons:
- modA-modB-modC. Element: GCTTCCGGCGCCTCC... at -117 (score 40.7). Genes: modA (TaqDRAFT_4310): Molybdenum ABC transporter, periplasmic molybdenum-binding protein ModA (TC 3.A.1.8.1); modB (TaqDRAFT_4311): Molybdenum transport system permease protein ModB (TC 3.A.1.8.1); modC (TaqDRAFT_4312): Molybdenum transport ATP-binding protein ModC (TC 3.A.1.8.1).
